UDP-N-acetyl-alpha-D-glucosamine biosynthesis in Bdellovibrio bacteriovorus (strain ATCC 15356 / DSM 50701 / NCIMB 9529 / HD100)

Class: Nucleotide-sugar biosynthesis

Sub-pathway: N-acetyl-alpha-D-glucosamine 1-phosphate from alpha-D-glucosamine 6-phosphate (route II)
Step 2 of 2: Bifunctional protein GlmU, gene glmU (Bd3425), UniProt Q6MHV9, EC 2.7.7.23, 2.3.1.157
  alpha-D-glucosamine 1-phosphate + acetyl-CoA = N-acetyl-alpha-D-glucosamine 1-phosphate + CoA + H(+) [RHEA:13725]
  N-acetyl-alpha-D-glucosamine 1-phosphate + UTP + H(+) = UDP-N-acetyl-alpha-D-glucosamine + diphosphate [RHEA:13509]
  Cofactors: Mg(2+)
  Location: Cytoplasm
  Evidence for the pathway: by sequence model

Sub-pathway: UDP-N-acetyl-alpha-D-glucosamine from N-acetyl-alpha-D-glucosamine 1-phosphate
Step 1 of 1: Bifunctional protein GlmU, gene glmU (Bd3425), UniProt Q6MHV9, EC 2.7.7.23, 2.3.1.157
  alpha-D-glucosamine 1-phosphate + acetyl-CoA = N-acetyl-alpha-D-glucosamine 1-phosphate + CoA + H(+) [RHEA:13725]
  N-acetyl-alpha-D-glucosamine 1-phosphate + UTP + H(+) = UDP-N-acetyl-alpha-D-glucosamine + diphosphate [RHEA:13509]
  Cofactors: Mg(2+)
  Location: Cytoplasm
  Function: Catalyzes the last two sequential reactions in the de novo biosynthetic pathway for UDP-N-acetylglucosamine (UDP-GlcNAc). The C-terminal domain catalyzes the transfer of acetyl group from acetyl coenzyme A to glucosamine-1-phosphate (GlcN-1-P) to produce N-acetylglucosamine-1-phosphate (GlcNAc-1-P), which is converted into UDP-GlcNAc by the transfer of uridine 5-monophosphate (from uridine 5-triphosphate), a reaction catalyzed by the N-terminal domain.
  Evidence for the pathway: by sequence model
